DTMP biosynthesis via salvage pathway in Escherichia coli (strain SMS-3-5 / SECEC)

Class: Pyrimidine metabolism

Sub-pathway: dTMP from thymine
Step 1 of 2: Thymidine phosphorylase, gene deoA (EcSMS35_4931), UniProt B1LEI7, EC 2.4.2.4
  thymidine + phosphate = 2-deoxy-alpha-D-ribose 1-phosphate + thymine [RHEA:16037]
  Function: The enzymes which catalyze the reversible phosphorolysis of pyrimidine nucleosides are involved in the degradation of these compounds and in their utilization as carbon and energy sources, or in the rescue of pyrimidine bases for nucleotide synthesis.
  Evidence for the pathway: by sequence model
